LEFTY2 (left-right determination factor 2)
Signalling relations curated in SPIKE. Organism: Homo sapiens.

Member of: LEFTY1/2 (family)
Upstream: MIR302A inhibits (-) LEFTY2. Luciferase activity assay [Rosa 2009, PMID 19386261]